SNORA17A (Homo sapiens): relations recorded in Comparative Toxicogenomics Database

SNORA17A is affected by bisphenol A [PMID 30903817]; doxorubicin [PMID 29803840]; valproic acid [PMID 29154799].